beta-D-Fucf-(1->3)-beta-6DManHep-(1->3)-alpha-D-GlcNAc-PP-undecaprenol (cpd47452) in ModelSEED biochemistry

formula C76H125NO21P2, charge -2, mass 1450.765; SMILES CC(=O)N[C@H]1[C@@H](OP(=O)([O-])OP(=O)([O-])OC/C=C(/C)CC/C=C(/C)CC/C=C(/C)CC/C=C(/C)CC/C=C(/C)CC/C=C(/C)CC/C=C(/C)CC/C=C(/C)CC/C=C(\C)CC/C=C(\C)CCC=C(C)C)O[C@H](CO)[C@@H](O)[C@@H]1O[C@@H]1O[C@H](CCO)[C@@H](O)[C@H](O[C@@H]2O[C@@H](C(C)O)[C@H](O)[C@H]2O)[C@@H]1O; InChIKey ILUJKLJOTYMWAS-OAKJFIJNSA-L

Synonyms: beta-D-fucofuranosyl-(1->3)-beta-6-deoxy-D-manno-heptosyl-(1->3)-N-acetyl-alpha-D-glucosaminyl-diphospho-ditrans,octacis-undecaprenol

MetaCyc CPD-24305

Formed in:
- dTDP-D-beta-fucofuranose + beta-6DManHep-(1->3)-alpha-D-GlcNAc-PP-undecaprenol <=> H+ + dTDP + beta-D-Fucf-(1->3)-beta-6DManHep-(1->3)-alpha-D-GlcNAc-PP-undecaprenol (rxn59012)
Consumed in:
- GDP-6-deoxy-D-manno-heptose + beta-D-Fucf-(1->3)-beta-6DManHep-(1->3)-alpha-D-GlcNAc-PP-undecaprenol <=> GDP + H+ + beta-6DManHep-(1->3)-beta-D-Fucf-(1->3)-beta-6DManHep-(1->3)-alpha-D-GlcNAc-PP-undecaprenol (rxn59947)